Organism: Corynebacterium glutamicum (strain R)

Sub-pathway: 1,4-dihydroxy-2-naphthoate from chorismate
Step 2 of 7: 2-succinyl-5-enolpyruvyl-6-hydroxy-3-cyclohexene-1-carboxylate synthase, gene menD (cgR_0570), UniProt A4QBE1, EC 2.2.1.9
  isochorismate + 2-oxoglutarate + H(+) = 5-enolpyruvoyl-6-hydroxy-2-succinyl-cyclohex-3-ene-1-carboxylate + CO2 [RHEA:25593]
  Cofactors: Mg(2+), Mn(2+), thiamine diphosphate
  Function: Catalyzes the thiamine diphosphate-dependent decarboxylation of 2-oxoglutarate and the subsequent addition of the resulting succinic semialdehyde-thiamine pyrophosphate anion to isochorismate to yield 2-succinyl-5-enolpyruvyl-6-hydroxy-3-cyclohexene-1-carboxylate (SEPHCHC).
  Evidence for the pathway: by sequence model

Pathway: 1,4-dihydroxy-2-naphthoate biosynthesis (quinol/quinone metabolism) in Corynebacterium glutamicum (strain R).
